SDD4 regulon
Saccharomyces cerevisiae S288c, YEASTRACT+

Systematic name: YPR022C
Product: Sdd4p
Targets: 122 genes: 0 with DNA binding evidence, 122 with expression evidence, 0 with both
Sign: positive means that the factor raises the gene's expression

Microarray analysis - wt vs TF mutant (indirect evidence; Reimand 2010, PMID 20385592). Strain S288c. Condition: YPD medium; mid-log phase. Genes negatively regulated (1):
TVS1

Microarray analysis - WT vs TF Deletion (indirect evidence; Reimand 2010, PMID 20385592). Strain BY4741; S288C; R1158. Condition: Standard YPD conditions Dataset ewxtracted from The Longhorn Array Database (LAD). Transcription factor gene deletion. Genes positively regulated (43):
CKS1, TAE1, YPT10, TSC10, VBA2, PCA1, RNQ1, RPC11, MGP12, CPR5, MUS81, YDR433W, RPS18A, TIR1, SMB1, VHR2, LSM4, RPL22B, RPS26A, RSM23, YGR228W, RPS20, MET18, RPL34B, BUD19,
BNA1, YKL031W, RPS21A, HIF1, YNL303W, TOS6, SSU72, YNL089C, TIM18, RPL7B, HOS3, LGE1, SUV3, SWI1, YPR002C-A, SDD4, CTR1, YBL083C

Microarray analysis - WT vs TF Deletion (indirect evidence; Reimand 2010, PMID 20385592). Strain BY4741; S288C; R1158. Condition: Standard YPD conditions Dataset ewxtracted from The Longhorn Array Database (LAD). Transcription factor gene deletion. Genes negatively regulated (78):
FTH1, DUG2, YBR287W, GLK1, ATG22, YCR013C, SRD1, HSP30, MATALPHA1, PER1, GYP7, STP4, PST1, YDR222W, KRE29, SPI1, IGD1, PCP1, TPO2, YGR139W, RIE1, BGL2, SLT2, NRE1, ELO1,
YJL017W, ISY1, MIR1, SFK1, RQT4, GMH1, KTR2, PRP19, FRE8, YPS1, YPS3, YLR232W, YLR257W, YLR297W, MID2, ORM2, YLR374C, STP3, CCW14, SKI2, PUN1, YLR428C, TDA9, MSS1, RCH1,
YMR103C, YPK2, NDE1, YMR181C, GAD1, YGP1, AQR1, POR1, YNL033W, YNL019C, YNR066C, ENB1, HPF1, HRK1, FRE3, FRE5, YPL216W, PEP4, YPL088W, YDC1, ISM1, CIP1, MEP3, PHO11, GPI18,
UGA2, YRO2, NET1
